Organism: Caenorhabditis elegans

Member: Pyruvate carboxylase 1, gene pyc-1, UniProt O17732, EC 6.4.1.1
  hydrogencarbonate + pyruvate + ATP = oxaloacetate + ADP + phosphate + H(+) [RHEA:20844]
  Cofactors: biotin, Zn(2+)
  Location: Cytoplasm
Member: Triosephosphate isomerase, gene tpi-1, UniProt Q10657, EC 5.3.1.1, 4.2.3.3
  D-glyceraldehyde 3-phosphate = dihydroxyacetone phosphate [RHEA:18585]
  dihydroxyacetone phosphate = methylglyoxal + phosphate [RHEA:17937]
  Location: Cytoplasm
  Evidence for the pathway: by sequence model

Pathway: gluconeogenesis (carbohydrate biosynthesis) in Caenorhabditis elegans.
